# xylan 1,4-beta-xylosidase
EC 3.2.1.37
Class: Hydrolases > Glycosylases > Glycosidases, i.e. enzymes that hydrolyse O- and S-glycosyl compounds
Systematic name: 4-beta-D-xylan xylohydrolase
Also called: xylobiase; beta-xylosidase; exo-1,4-beta-xylosidase; beta-D-xylopyranosidase; beta-xylosidase; beta-xylosidase; exo-1,4-xylosidase; exo-1,4-beta-D-xylosidase; 1,4-beta-D-xylan xylohydrolase

Reaction
* Hydrolysis of (1->4)-beta-D-xylans, to remove successive D-xylose residues from the non-reducing termini

Reactions in KEGG
* D-Xylose + 1,4-beta-D-Xylan <=> 1,4-beta-D-Xylan + H2O (R01433)
* D-Xylose + Xylan(n) <=> Xylan(n+1) + H2O (R06203)

Pathways
* Amino sugar and nucleotide sugar metabolism (map00520)
* Metabolic pathways (map01100)

Comment
* Also hydrolyses xylobiose. Some other exoglycosidase activities have been found associated with this enzyme in sheep liver.

Orthologs
* xylan 1,4-beta-xylosidase (XYL4, K15920): Arabidopsis AT3G19620, AT5G09700, BXL3, XYL4
* xylan 1,4-beta-xylosidase (xynB, K01198): E. coli yagH
* xylan 1,4-beta-xylosidase (xylA, K22268)

History
* EC 3.2.1.37 created 1965

References
* Chinchetru MA et al. Purification and characterization of a broad specificity beta-glucosidase from sheep liver. Int J Biochem 21:469-76 (1989) PMID:2503402
* HOWARD BH et al. The pentosanases of some rumen bacteria. Biochem J 74:173-80 (1960) PMID:14403433
